Relations of Homo sapiens MIR137 in Comparative Toxicogenomics Database, through Pathway Commons
Gene-to-gene relations here were derived automatically, often by joining two papers through a shared chemical. They need not mean that one gene acts on the other.

MIR137 controls expression of CCL2; CLU [PMID 25505154]; NGFR [PMID 25505154].
MIR137 is affected by Resveratrol [PMID 25505154]; arsenite(3-) [PMID 23974009]; benzo[a]pyrene [PMID 27901495]; bisphenol A [PMID 31601247]; butanal [PMID 26079696]; dibutyl phthalate [PMID 35397443]; formaldehyde [PMID 21147603]; fulvestrant [PMID 31601247]; microcystin-LR [PMID 29518473]; potassium bromate [PMID 30559759].